Organism: Escherichia coli K-12 MG1655
EC: 3.4.16.4
General function: proteolysis

## Gene Ontology
Function: intrinsic component of plasma membrane; penicillin binding; proteolysis; serine-type D-Ala-D-Ala carboxypeptidase activity

Protein: UPF0214 protein YfeW (yfeW, b2430, UniProt P77619)